# PANX3
Organism: Homo sapiens

Complexes listed under this subunit:
- PANX3 x7 [PDB; PDB:8gyt, PDB:8hwq, PDB:8gtr, PDB:8gyp, PDB:7xl6, PDB:8wza]